A biochemical reaction

Equation:
IMP + Ammonia + NADP+ <=> GMP + NADPH + H+

Compounds:
* NADPH (C00005, C21H30N7O17P3)
* NADP+ (C00006, C21H29N7O17P3)
* Ammonia (C00014, NH3)
* H+ (C00080, H)
* IMP (C00130, C10H13N4O8P)
* GMP (C00144, C10H14N5O8P)

Substrate-product pairs:
* NADPH / NADP+ (RC00001)
* IMP / GMP (RC00457)

Pathways:
* Purine metabolism (map00230)
* Metabolic pathways (map01100)
* Nucleotide metabolism (map01232)

This reaction is inosine-5'-phosphate:NADP+ oxidoreductase (aminating).
KEGG reaction R01134
Also called: NADH:guanosine-5'-phosphate oxidoreductase (deaminating)

Enzymes:
* GMP reductase (EC 1.7.1.7)

Orthologs:
* GMP reductase (guaC, GMPR, K00364): human GMPR, GMPR2; E. coli guaC
* GMP reductase (guaB1, K26110)

Cross-references:
* RHEA: 17188
